TRNA-queuosine biosynthesis in Polaromonas naphthalenivorans (strain CJ2)

Class: tRNA modification

Member: NADPH-dependent 7-cyano-7-deazaguanine reductase, gene queF (Pnap_3164), UniProt A1VS34, EC 1.7.1.13
  7-aminomethyl-7-carbaguanine + 2 NADP(+) = 7-cyano-7-carbaguanine + 2 NADPH + 3 H(+) [RHEA:13409]
  Location: Cytoplasm
  Evidence for the pathway: by sequence model
Member: Queuine tRNA-ribosyltransferase, gene tgt (Pnap_0320), UniProt A1VJ15, EC 2.4.2.29
  7-aminomethyl-7-carbaguanine + guanosine(34) in tRNA = 7-aminomethyl-7-carbaguanosine(34) in tRNA + guanine [RHEA:24104]
  Cofactors: Zn(2+)
  Evidence for the pathway: by sequence model
